MNXR110138: R06318

Reaction: 10-deacetyl-2-debenzoylbaccatin III (MNXM1976) = taxa-4(20),11-dien-5alpha,13alpha-diol (MNXM3100)
Not balanced or not checked.
Compounds:
- 10-deacetyl-2-debenzoylbaccatin III (MNXM1976; chebi:32897), C22H32O9, charge 0, SMILES CC(=O)O[C@@]12CO[C@@H]1C[C@H](O)[C@@]1(C)C(=O)[C@H](O)C3=C(C)[C@@H](O)C[C@@](O)([C@@H](O)[C@H]21)C3(C)C
- taxa-4(20),11-dien-5alpha,13alpha-diol (MNXM3100; chebi:30041), C20H32O2, charge 0, SMILES C=C1[C@H]2C[C@@H]3C[C@H](O)C(C)=C(CC[C@]2(C)CC[C@@H]1O)C3(C)C

The same reaction in each source database:
- KEGG R06318: Taxa-4(20),11(12)-dien-5alpha,13alpha-diol <=> 10-Deacetyl-2-debenzoylbaccatin III
- MetaCyc RXN-8870: taxa-4(20),11-dien-5alpha,13alpha-diol = 10-deacetyl-2-debenzoylbaccatin III
- ModelSEED rxn04191 (R06318): Taxa-4(20),11(12)-dien-5alpha,13alpha-diol = 10-Deacetyl-2-debenzoylbaccatin III
